Drug: Cefdinir (JP19/USP/INN)
KEGG drug D00917
Also called: Cefzon (TN); Omnicef (TN)

[Properties]
Formula: C14H13N5O5S2
Exact mass: 395.0358
Mol weight: 395.42

[Efficacy]
Antibacterial, Cell wall biosynthesis inhibitor

[Targets]
penicillin binding protein

[Pathways of the targets]
Peptidoglycan biosynthesis (ko00550)

[Class]
Antibacterial
DG01710  beta-Lactam antibiotic
DG01714  Cephalosporin skeleton group
DG01488  Cephem
DG01776  Third-generation cephalosporin
DG01804  Oxyimino beta-lactam

[Products]
CEFDINIR (A-S Medication Solutions), CEFDINIR (A-S Medication Solutions), CEFDINIR (A-S Medication Solutions), CEFDINIR (A-S Medication Solutions), CEFDINIR (A-S Medication Solutions), CEFDINIR (A-S Medication Solutions), CEFDINIR (A-S Medication Solutions), CEFDINIR (A-S Medication Solutions), CEFDINIR (A-S Medication Solutions), CEFDINIR (A-S Medication Solutions), CEFDINIR (A-S Medication Solutions), CEFDINIR (American Health Packaging), CEFDINIR (Ascend Laboratories), CEFDINIR (Ascend Laboratories), CEFDINIR (Asclemed USA), CEFDINIR (Aurobindo Pharma Limited), CEFDINIR (Aurobindo Pharma Limited), CEFDINIR (AvKARE), CEFDINIR (BluePoint Laboratories), CEFDINIR (Bryant Ranch Prepack), CEFDINIR (Bryant Ranch Prepack), CEFDINIR (DIRECT RX), CEFDINIR (DirectRx), CEFDINIR (Direct_Rx), CEFDINIR (Lupin Pharmaceuticals), CEFDINIR (Lupin Pharmaceuticals), CEFDINIR (Major Pharmaceuticals), CEFDINIR (Northwind Health Company), CEFDINIR (NuCare Pharmaceuticals), CEFDINIR (NuCare Pharmaceuticals), CEFDINIR (NuCare Pharmaceuticals), CEFDINIR (NuCare Pharmaceuticals), CEFDINIR (NuCare Pharmaceuticals), CEFDINIR (NuCare Pharmaceuticals), CEFDINIR (NuCare Pharmaceuticals), CEFDINIR (NuCare Pharmaceuticals), CEFDINIR (NuCare Pharmaceuticals), CEFDINIR (NuCare Pharmaceuticals), CEFDINIR (NuCare Pharmaceuticals), CEFDINIR (PD-Rx Pharmaceuticals), CEFDINIR (PD-Rx Pharmaceuticals), CEFDINIR (PD-Rx Pharmaceuticals), CEFDINIR (PD-Rx Pharmaceuticals), CEFDINIR (PD-Rx Pharmaceuticals), CEFDINIR (Preferred Pharmaceuticals), CEFDINIR (Preferred Pharmaceuticals), CEFDINIR (Preferred Pharmaceuticals), CEFDINIR (Preferred Pharmaceuticals), CEFDINIR (Preferred Pharmaceuticals), CEFDINIR (Preferred Pharmaceuticals), CEFDINIR (Proficient Rx LP), CEFDINIR (Proficient Rx LP), CEFDINIR (Proficient Rx LP), CEFDINIR (Proficient Rx LP), CEFDINIR (Proficient Rx LP), CEFDINIR (Proficient Rx LP), CEFDINIR (REMEDYREPACK), CEFDINIR (REMEDYREPACK), CEFDINIR (Redpharm Drug), CEFDINIR (Rising Pharma Holdings), CEFDINIR (Sandoz), CEFDINIR (Teva Pharmaceuticals USA)

[Classification]
Anatomical Therapeutic Chemical (ATC) classification > J ANTIINFECTIVES FOR SYSTEMIC USE > J01 ANTIBACTERIALS FOR SYSTEMIC USE > J01D OTHER BETA-LACTAM ANTIBACTERIALS > J01DD Third-generation cephalosporins > J01DD15 Cefdinir
USP drug classification > Antibacterials > Beta-lactam, Cephalosporins > Cefdinir
Therapeutic category of drugs in Japan > 6  Agents against pathologic organisms and parasites > 61  Antibiotics > 613  Acting mainly on gram-positive and gram-negative bacteria > 6132  Cephem antibioitics
Drug groups > Antibacterial > DG01710  beta-Lactam antibiotic > DG01714  Cephalosporin skeleton group > DG01488  Cephem > DG03053  Cefdinir
Drug groups > Antibacterial > DG01776  Third-generation cephalosporin > DG03053  Cefdinir
Drug groups > Antibacterial > DG01804  Oxyimino beta-lactam > DG03053  Cefdinir
Drug classes > Antibacterial > DG01488  Cephem
Antimicrobials > Antibacterials > Cell wall biosynthesis inhibitor, beta-lactam > Third-generation cephalosporin
Drugs listed in the Japanese Pharmacopoeia > Chemicals

[Comment]
Same as: C08110
Therapeutic category: 6132
ATC code: J01DD15
Chemical structure group: DG03053
Product (DG03053): D00917<JP/US> D11571<US>

[Cross-references]
CAS: 91832-40-5
PubChem: 7847980
ChEBI: 3485
LigandBox: D00917
NIKKAJI: J227.563E
